EC 1.5.1.5: methylenetetrahydrofolate dehydrogenase (NADP+) (BRENDA) (part 3 of 4)

Expression:
- up-regulated (the expression level of MTHFD1 is significantly overexpressed in tumor tissues compared to the normal controls in both GSE6631 and TCGA HNSCC cohort. A total of 121 significantly altered IRMEs are identified between head and neck squamous cell carcinoma (HNSCC) and normal tissues, and 21 IRMEs are found to be strongly associated with overall survival of HNSCC. Upregulation of MTHFD1 is positively correlated with adverse clinicopathological factors in TCGA HNSCC cohort. Increased MTHFD1 expression is negatively associated with NK cells activation, while positively correlated with mast cells activation); Homo sapiens [Cui 2020]

Localisation:
- cytoplasm; Homo sapiens [Christensen 2008]
- cytosol; Pisum sativum, Bos taurus, Ovis aries, Gallus gallus bankiva, Elaphe quadrivirgata, Leishmania major [Cossins 1993, Yoshida 1972, Murta 2009]
- cytosol (ADE3); Saccharomyces cerevisiae [Christensen 2008]
- cytosol (not in mitochondria as in other organisms); Leishmania major [Murta 2009]
- mitochondrion; Bos taurus, Ovis aries, Gallus gallus bankiva, Elaphe quadrivirgata, Homo sapiens, Mus musculus, Rattus norvegicus [Yoshida 1972, Christensen 2008, Shin 2014, Shin 2017, Hitzel 2018]
- mitochondrion (MIS1); Saccharomyces cerevisiae [Christensen 2008]
- mitochondrion (the enzyme behaves as a tightly associated peripheral membrane protein of the mitochondrial inner membrane); Homo sapiens, Rattus norvegicus [Bolusani 2011]

Source tissue:
- MTHFD1 is positively correlated with NK cells resting, mast cells activated, and eosinophils, while negatively associated with NK cells activated, mast cells resting, and dendritic cells resting; Homo sapiens [Cui 2020]
- in adults, MTHFD2L is expressed in all tissues examined, with the highest levels observed in brain and lung; Mus musculus [Shin 2014]
- the cytoplasmatic MTHFD1 is ubiquitously expressed in all mammalian cells; Homo sapiens [Christensen 2008]
- the enzyme is expressed in adult tissues; Homo sapiens, Rattus norvegicus [Bolusani 2011]
- the mitochondrial MTHFD2 is detected only in transformed cell lines and embryogenic tissues; Homo sapiens [Christensen 2008]
- adipose tissue; Mus musculus [Shin 2014]
- aortic endothelial cell; Homo sapiens [Hitzel 2018]
- ascites tumor cell; Homo sapiens [Christensen 2008]
- brain; Homo sapiens, Rattus norvegicus [Bolusani 2011]
- brain (high expression level); Mus musculus [Shin 2014]
- carcinoma cell (highly expressed in many cancer types); Homo sapiens [Shin 2017]
- cotyledon; Pisum sativum [Cossins 1993, Kirk 1995, Cossins 1970]
- embryo (both Mthfd2 and Mthfd2l are expressed during embryogenesis but differ in timing of expression. Mthfd2l expression is low in early developmental stages but begins to increase at embryonic day 10.5 and remains elevated through birth while Mthfd2 is expressed more abundantly during early developmental stages and begins to taper off, with little or no expression observed in most adult tissues); Homo sapiens [Shin 2017]
- embryo (enzyme MTHFD2L is expressed in embryonic tissues during neural tube closure. Expression of the MTHFD2L transcript is low in early mouse embryos but begins to increase at embryonic day 10.5 and remains elevated through birth, in situ hybridization of whole mouse embryos); Mus musculus [Shin 2014]
- head and neck squamous cell carcinoma cell (HNSCC cell carcinoma, a total of 121 significantly altered IRMEs are identified between HNSCC and normal tissues, and 21 IRMEs are found to be strongly associated with overall survival of HNSCC. THe expression level of MTHFD1 is significantly overexpressed in tumor tissues compared to the normal controls in both GSE6631 and TCGA HNSCC cohort); Homo sapiens [Cui 2020]
- heart; Rattus norvegicus, Mus musculus [Bolusani 2011, Shin 2014]
- kidney; Rattus norvegicus [Bolusani 2011]
- kidney (low expression level); Mus musculus [Shin 2014]
- leaf; Pisum sativum [Kirk 1995]
- liver; Sus scrofa, Ovis aries, Oryctolagus cuniculus, Mus musculus, Bos taurus, Gallus gallus bankiva, Elaphe quadrivirgata, Rattus norvegicus [Paukert 1980, Villar 1985, Cohen 1978, Tan 1977, MacKenzie 1980, MacKenzie 1973, Ross 1984, Gardam 1988, Paukert 1976, Yoshida 1972, Bolusani 2011]
- liver (low expression level); Mus musculus [Shin 2014]
- lung; Rattus norvegicus, Mus musculus [Bolusani 2011, Shin 2014]
- placenta; Homo sapiens, Rattus norvegicus [Bolusani 2011]
- root; Pisum sativum [Cossins 1970]
- shoot; Pisum sativum [Cossins 1970]
- small intestine; Mus musculus [Shin 2014]
- spleen; Rattus norvegicus, Mus musculus [Bolusani 2011, Shin 2014]
- testis; Rattus norvegicus [Bolusani 2011]
- testis (low expression level); Mus musculus [Shin 2014]
- thymus; Bos taurus [Yeh 1965]

Variants:
- asparagine-125 is required for folate-substrate binding, arginine-173 mutation causes 500fold increase in the Km for NADP, serine-197 mutation a 20fold increase; Homo sapiens [Christensen 2008]
- knockout mutant of MTHFD2 is embryonic lethal in mice at about 12 days gestation, no normal development of hematogenesis in the liver; Homo sapiens [Christensen 2008]
- mutation of arginine-166 leads to complete loss of dehydrogenase activity, is critically responsible for binding of the inorganic phosphate, with arginine-198 mutation some dehydrogenase activity is retained, it probably only assists in phosphate binding; Homo sapiens [Christensen 2008]
- successful double replacement of the DHCH1 gene is a result of double electroporation with two replacement fragments but an intact gene copy is retained (probably aneuploidy), additional metabolic complementation to bypass the requirement for DHCH1 is not successful either, ectopic addition of DHCH1 or formate-tetrahydrofolate ligase before the second replacement step finally results in a null mutant without chromosomal DHCH1 gene (dhch1-/pXNG4-DHCH1 or dhch1-/pXNG4-FTL) or addition to wild-type in overexpressing transfectants (WT/pXNG4-DHCH1 or WT/pXNG4-FTL); Leishmania major [Murta 2009]
- C58Y (kcat/Km for 5,10-methenyltetrahydrofolate is 8.4fold lower than wild-type value); Escherichia coli [Sah 2015]
- D121A (kcat/Km for 5,10-methenyltetrahydrofolate is 600fold lower than wild-type value); Escherichia coli [Sah 2015]
- D133E (mutant retains no dehydrogenase activity); Homo sapiens [Christensen 2008]
- D133E (no dehydrogenase activity retained, Mg2+ binding site); Homo sapiens [Christensen 2008]
- G122D (kcat/Km for 5,10-methenyltetrahydrofolate is 84fold lower than wild-type value); Escherichia coli [Sah 2015]
- K54S (kcat/Km for 5,10-methenyltetrahydrofolate is identical to wild-type value); Escherichia coli [Sah 2015]
- K56Q/Q100K (retaines two-third of dehydrogenase activity but no cyclohydrolase activity); Homo sapiens [Christensen 2008]
- K56Q/Q100K (site-directed mutagenesis shows that the double mutant has no cyclohydrolase activity but retains two-thirds of the normal dehydrogenase activity); Homo sapiens [Christensen 2008]
- Q98K (very low activity with 5,10-methenyltetrahydrofolate); Escherichia coli [Sah 2015]
- R191E (very low activity with 5,10-methenyltetrahydrofolate); Escherichia coli [Sah 2015]
- R653Q (mutant enzyme has normal substrate affinity but a 36% reduction in half-life at 42°C); Homo sapiens [Christensen 2009]
- Y50S (very low activity with 5,10-methenyltetrahydrofolate); Escherichia coli [Sah 2015]

Subunits:
- x * 22000, SDS-PAGE; Escherichia coli [Sah 2018]
- x * 31000, SDS-PAGE; Photobacterium phosphoreum, Hyphomicrobium zavarzinii [Pawelek 1996, Goenrich 2002]
- x * 33000, fragment has methylenetetrahydrofolate dehadrogenase and methenyltetrahydrofolate cyclohydrase activity, proteolysis, SDS-PAGE; Sus scrofa [MacKenzie 1980]
- x * 33000, recombinant His6-tagged truncated enzyme mutant rMTHFD2LDELTA1-40, SDS-PAGE; Rattus norvegicus [Shin 2014]
- dimer; Moorella thermoacetica [O'Brien 1973]
- dimer (2 * 100000, SDS-PAGE); Ovis aries [Paukert 1980]
- dimer (2 * 104500, SDS-PAGE); Saccharomyces cerevisiae [Paukert 1977]
- dimer (2 * 108000, 1 * 218000 intramolecular cross-linked with dimethylsuberimidate, SDS-PAGE); Ovis aries [Paukert 1976]
- dimer (2 * 30000, SDS-PAGE); Moorella thermoacetica [Ljungdahl 1980]
- homodimer (2 * 31900, calculated from amino acid sequence); Leishmania major [Eadsforth 2012]
- homodimer (? * 38500, probably not a heterodimer, SDS-PAGE); Pisum sativum [Kirk 1995]
- homodimer (x-ray crystallography); Thermoplasma acidophilum [Lee 2011]
- monomer (1 * 100000, methylenetetrahydrofolate dehydrogenase, formyltetrahydrofolate synthetase and methenyltetrahydrofolate cyclohydrolase combined, SDS-PAGE); Sus scrofa [Tan 1977]
- monomer (1 * 30600, SDS-PAGE); Thermoplasma acidophilum [Kim 2008]
- monomer (1 * 57000, bifunctional protein: methylenetetrahydrofolate dehydrogenase-methenyltetrahydrofolate cyclohydrolase, SDS-PAGE); Pisum sativum [Cossins 1993]

Molecular weight:
- 100000 Da (1 * 100000, methylenetetrahydrofolate dehydrogenase, formyltetrahydrofolate synthetase and methenyltetrahydrofolate cyclohydrolase combined, SDS-PAGE); Sus scrofa [Tan 1977]
- 100000 Da (2 * 100000, SDS-PAGE); Ovis aries [Paukert 1980]
- 101000 Da (trifunctional enzyme: 5,10-methylenetetrahydrofolate dehydrogenase, 5,10-methenyltetrahydrofolate cyclohydrolase and 10-formyltetrahydrofolate synthetase, transcription-translation of a cDNA clone); Homo sapiens [Hum 1988]
- 104500 Da (2 * 104500, SDS-PAGE); Saccharomyces cerevisiae [Paukert 1977]
- 108000 Da (2 * 108000, 1 * 218000 intramolecular cross-linked with dimethylsuberimidate, SDS-PAGE); Ovis aries [Paukert 1976]
- 150000 Da (methylenetetrahydrofolate dehydrogenase, formyltetrahydrofolate synthetase and methenyltetrahydrofolate cyclohydrolase combined, gel filtration); Sus scrofa [Paukert 1980, Tan 1977, MacKenzie 1973]
- 201000 Da (formyltetrahydrofolate synthetase, methenyltetrahydrofolate cyclohydrolase and methylenetetrahydrofolate dehydrogenase combined, gel filtration); Saccharomyces cerevisiae [Paukert 1977]
- 201000 Da (methylenetetrahydrofolate dehydrogenase, formyltetrahydrofolate synthetase and methenyltetrahydrofolate cyclohydrolase combined, gel filtration); Saccharomyces cerevisiae [Paukert 1980]
- 218000 Da (2 * 108000, 1 * 218000 intramolecular cross-linked with dimethylsuberimidate, SDS-PAGE); Ovis aries [Paukert 1976]
- 22000 Da (SDS-PAGE); Escherichia coli [Sah 2018]
- 226000 Da (methylenetetrahydrofolate dehydrogenase, formyltetrahydrofolate synthetase and methenyltetrahydrofolate cyclohydrolase combined, gel filtration); Ovis aries [Paukert 1980]
- 228000 Da (methylenetetrahydrofolate dehydrogenase, formyltetrahydrofolate synthetase and methenyltetrahydrofolate cyclohydrolase combined, gel filtration); Ovis aries [Paukert 1976]
- 30000 Da (2 * 30000, SDS-PAGE); Moorella thermoacetica [Ljungdahl 1980]
- 30600 Da (SDS-PAGE); Thermoplasma acidophilum [Kim 2008]
- 31000 Da (x * 31000, SDS-PAGE); Photobacterium phosphoreum, Hyphomicrobium zavarzinii [Pawelek 1996, Goenrich 2002]
- 31900 Da (2 * 31900, calculated from amino acid sequence); Leishmania major [Eadsforth 2012]
- 33000 Da (x * 33000, fragment has methylenetetrahydrofolate dehadrogenase and methenyltetrahydrofolate cyclohydrase activity, proteolysis, SDS-PAGE); Sus scrofa [MacKenzie 1980]
- 34000 Da (MTHFD2 evolves from a trifunctional dehydrogenase-cyclohydrolase-synthetase precursor with the loss of synthetase function); Homo sapiens [Christensen 2008]
- 36700 Da; Homo sapiens [Shin 2017]
- 38500 Da (? * 38500, probably not a heterodimer, SDS-PAGE); Pisum sativum [Kirk 1995]
- 50000 Da (equilibrium ultracentrifugation); Moorella thermoacetica [O'Brien 1973]
- 55000 Da (methylenetetrahydrofolate dehydrogenase and methenyltetrahydrofolate cyclohydrolase combined, equilibrium ultracentrifugation); Moorella thermoacetica [Ljungdahl 1980]
- 57000 Da (1 * 57000, bifunctional protein: methylenetetrahydrofolate dehydrogenase-methenyltetrahydrofolate cyclohydrolase, SDS-PAGE); Pisum sativum [Cossins 1993]
- 58000 Da (methylenetetrahydrofolate dehydrogenase-methyltetrahydrofolate cyclohydrolase protein, gel filtration); Pisum sativum [Kirk 1995]
- 60000 Da (methylenetetrahydrofolate dehydrogenase-methenyltetrahydrofolate cyclohydrolase protein, gel filtration); Pisum sativum [Cossins 1993]
- 65000 Da (gel filtration); Leishmania major [Eadsforth 2012]
- 70000 Da (sucrose density gradient centrifugation); Clostridium cylindrosporum [Uyeda 1967]

pH optimum:
- 6.5; Pisum sativum, Bos taurus [Cossins 1993, Kirk 1995, Yeh 1965]
- 6.7; Pisum sativum [Cossins 1970]
- 7; Moorella thermoacetica [Ljungdahl 1980]
- 7.2; Enterococcus faecium [Albrecht 1968]
- 7.3 (assay at); Leishmania major [Murta 2009]
- 7.4; Saccharomyces cerevisiae [Ramasastri 1962]
- 7.5 (assay at); Escherichia coli [Sah 2018]
- 7.6 (assay at); Clostridium perfringens [Aluri 2016]
- 7.8; Salmonella enterica subsp. enterica serovar Typhimurium [Dalal 1967]
- 8 (assay at); Mus musculus, Rattus norvegicus [Shin 2014]

pH range:
- 5.5-6.5; Hyphomicrobium zavarzinii [Goenrich 2002]
- 6-7; Pisum sativum [Cossins 1970]
- 6.8-8 (half-maximal activities at pH 5 and 9.8); Clostridium cylindrosporum [Uyeda 1967]

Temperature optimum:
- 27 °C (assay at); Leishmania major [Murta 2009]
- 30 °C (assay at); Mus musculus, Rattus norvegicus [Shin 2014]
- 30 °C (enzyme assay); Escherichia coli [Dev 1978]
- 37 °C; Saccharomyces cerevisiae [Ramasastri 1962]
- 39.5 °C (potassium phosphate buffer, pH 7.8); Bos taurus [Yeh 1965]
- 64 °C (above); Moorella thermoacetica [Ljungdahl 1980, O'Brien 1973]
- 65 °C; Pisum sativum [Kirk 1995]

Thermal stability:
- 37 °C (30 min stable, destroyed in 3 min at 60°C); Saccharomyces cerevisiae [Ramasastri 1962]
- 37-50 °C (30 min); Moorella thermoacetica [O'Brien 1973]

Stability:
- extremely labile, during purification protection by NADP+; Enterococcus faecium [Albrecht 1968]
- freezing inactivates; Moorella thermoacetica [Ljungdahl 1980]
- frozen stable for 12 days, loss of activity upon repeated freezing and thawing; Saccharomyces cerevisiae [Ramasastri 1962]
- highly instable, partial protection against inactivation by thiol compounds, glycerol, serum albumin and EDTA, freezing inactivates purified enzyme; Bos taurus [Yeh 1965]
- highly unstable, can be preserved as suspension in ammonium sulfate at 50% saturation; Salmonella enterica subsp. enterica serovar Typhimurium [Dalal 1967]
- protected by NADP+; Sus scrofa [MacKenzie 1973]
- relatively instable after partial purification; Pisum sativum [Cossins 1970]
- relatively labile, stabilized with phosphate, glycerol and NADP+; Sus scrofa [MacKenzie 1980]
- stable for 1 week, stored in 20% glycerol, 0.1 M potassium phosphate, pH 7.3; Sus scrofa [Tan 1977]
- upon daily freezing and thawing activity loss of 30% in 2 weeks; Clostridium cylindrosporum [Uyeda 1967]

Storage:
- -17°C, partially purified enzyme after second ammonium sulphate fractionation stable for 2 weeks, 1 mM mercaptoethanol,; Bos taurus [Yeh 1965]
- -20°C, 0.1% bovine plasma albumin; Enterococcus faecium [Albrecht 1968]
- -20°C, 1 month, residual activity of 50%; Pisum sativum [Kirk 1995]
- -20°C, purified MTHFD2L in 25 mM Tris-Cl, 10 mM 2-mercaptoethanol, 100mM KCl, and 50% v/v glycerol at pH 7.5. The purified enzyme retains about 75% of initial 5,10-CH2THF dehydrogenase activity after 1 week of storage; Rattus norvegicus [Shin 2014]
- -20°C, stable for at least 2 months at diluted protein concentration; Moorella thermoacetica [O'Brien 1973]
- -20°C, stable fot at least 2 months; Clostridium cylindrosporum [Uyeda 1967]
- 0-4°C, after 1 month retains 75% of the methylenetetrahydrofolate dehydrogenase activity; Sus scrofa [MacKenzie 1980]
- 10% glycerol required to prevent loss of activity during storage; Leishmania major [Murta 2009]
- 2-4°C, 10% loss of activity in 4 days; Pisum sativum [Cossins 1970]
- 4°C, in the presence of 25% glycerol, 1 month, residual activity of 85%; Pisum sativum [Kirk 1995]
- 4°C, stable for at least 2 months; Moorella thermoacetica [O'Brien 1973]
- 4°C, stable for at least a month; Moorella thermoacetica [Ljungdahl 1980]
- 5°C, stable for several weeks in ammonium sulfate at 50% saturation; Salmonella enterica subsp. enterica serovar Typhimurium [Dalal 1967]

Crystal structure:
- hanging drop vapor diffusion method, using 20% (w/v) PEG 3350 and 0.2 M ammonium acetate; Leishmania major [Eadsforth 2012]
- hanging drop vapour diffusion method, in the presence of its cofactor NADP+, at 22°C using polyethylene glycol 4000 as a precipitant; Thermoplasma acidophilum [Kim 2008]
- native form and as a NADP complex, hanging drop vapor diffusion method, at 22°C in 18% PEG 4000, 400 mM NaCl, and 100 mM Tris-HCl (pH 8.0); Thermoplasma acidophilum [Lee 2011]
- purified recombinant bmMTFDH in complex with, X-ray diffraction structure determination and analysis at 1.75 A resolution; Bombyx mori [Haque 2019]
- three ternary complex structures of human methylenetetrahydrofolate dehydrogenase/cyclohydrolase, models are deposited in PDB following further refinement and with interpretation of the data; Homo sapiens [Bueno 2019]

Cloning:
- 6His-tagged enzyme is expressed in Escherichia coli; Homo sapiens [Shin 2017]
- bmMTHFD, DNA and amino acid sequence determination and analysis, recombinant expression in Escherichia coli; Bombyx mori [Haque 2019]
- deletion of the MIS1 gene has little effect; Saccharomyces cerevisiae [Christensen 2008]
- expressed in Escherichia coli; Photobacterium phosphoreum, Thermoplasma acidophilum [Pawelek 1996, Kim 2008]
- expressed in Escherichia coli BL21(DE3) cells; Thermoplasma acidophilum, Leishmania major [Lee 2011, Eadsforth 2012]
- expressed in Saccharomyces cerevisiae strain MWY4.4 and in CHO cells; Homo sapiens, Rattus norvegicus [Bolusani 2011]
- expression in Escherichia coli; Arthrobacter globiformis [Casaite 2004]
- expression in Escherichia coli BL21; Clostridium perfringens [Aluri 2016]
- gene folD, recombinant coexpression with Clostridium perfringens FchA in Escherichia coli strain K16 DELTA foldD mutants and functional complementation, overview; Clostridium perfringens [Aluri 2016]
- gene MTHFD2L, DNA and amino acid sequence determination and analysis, quantitative real-time PCR enzyme expression analysis, the truncated enzyme mutant rMTHFD2LDELTA1-40 is cloned into vector YEp24-based yeast expression vector containing the Saccharomyces cerevisiae MET6 promoter and expressed in Saccharomyces cerevisiae strain MWY4.4 as N-terminally His6-tagged protein, replacment of the mitochondrial targeting sequence of the rat MTHFD2L with an N-terminal His tag for localization in the yeast cytosol; Rattus norvegicus [Shin 2014]
- gene Mthfd2l, MTHFD2L is alternatively spliced at exons 2 and 8, quantitative real-time PCR enzyme expression analysis, gene expression profiling of the MTHFD gene family in mouse embryos and adult organs; Mus musculus [Shin 2014]
- hexa-His tagged DHCH1 is expressed in Escherichia coli, production of a genetic knock-out; Leishmania major [Murta 2009]
- in vitro transcription-translation of a cDNA clone; Homo sapiens [Hum 1988]
- null mutation is embryonic lethal at about 12 days gestation, knockout of enzyme establishes the important role of formate production during embryogenesis; Homo sapiens [Christensen 2008]
- PCR-amplification, expressed in Escherichia coli, overexpression and null-mutant production; Leishmania major [Murta 2009]
- the wild type and R653Q mutant pBKeDCS constructs are transformed into Escherichia coli BL21 DE3 to express the full-length protein; Homo sapiens [Christensen 2009]

Purification:
- bifunctional methylenetetrahydrofolate dehydrogenase-cyclohydrolase; Photobacterium phosphoreum, Hyphomicrobium zavarzinii [Pawelek 1996, Goenrich 2002]
- by anion-exchange chromatography; Homo sapiens [Christensen 2009]
- co-purification of 5,10-methylenetetrahydrofolate dehydrogenase and 5,10-methenyltetrahydrofolate cyclohydrolase; Pisum sativum [Cossins 1993, Kirk 1995]
- complex of N5,N10-methylenetetrahydrofolate dehydrogenase and N5,N10-methenyltetrahydrofolate cyclohydrolase; Escherichia coli [Dev 1978]
- formyltetrahydrofolate synthetase, methenyltetrahydrofolate cyclohydrolase and methylenetetrahydrofolate dehydrogenase combined; Saccharomyces cerevisiae [Paukert 1980, Paukert 1977]
- heat treatment, Ni-affinity column chromatography, and Superdex-200 gel filtration; Thermoplasma acidophilum [Lee 2011]
- His-Trap affinity column chromatography; Thermoplasma acidophilum [Kim 2008]
- HisTrap column chromatography and Superdex 200 gel filtration; Leishmania major [Eadsforth 2012]
- in vitro transcription-translation of cDNA clone, trifunctional enzyme: 5,10-methylenetetrahydrofolate dehydrogenase, 5,10-methenyltetrahydrofolate cyclohydrase and 10-formyltetrahydrofolate synthetase; Homo sapiens [Hum 1988]
- metal affinity chromatography; Leishmania major [Murta 2009]
- methylenetetrahydrofolate dehydrogenase and methenyltetrahydrofolate cyclohydrolase combined; Moorella thermoacetica [Ljungdahl 1980]
- partial; Enterococcus faecium, Saccharomyces cerevisiae, Pisum sativum [Albrecht 1968, Ramasastri 1962, Cossins 1970]
- recombinant DHCH1 protein is purified by metal-affinity chromatography; Leishmania major [Murta 2009]
- recombinant His-tagged truncated enzyme mutant rMTHFD2LDELTA1-40 from Saccharomyces cerevisiae strain MWY4.4 by nickel affinity chromatography, sodium carbonate in the extraction buffer is used to release MTHFD2L from membranes; Rattus norvegicus [Shin 2014]
- trifunctional enzyme: methylenetetrahydrofolate dehydrogenase, methenyltetrahydrofolate cyclohydrase, formyltetrahydrofolate synthetase; Sus scrofa, Ovis aries, Oryctolagus cuniculus, Mus musculus [Paukert 1980, Villar 1985, Cohen 1978, Tan 1977, MacKenzie 1980, MacKenzie 1973, Ross 1984, Gardam 1988, Paukert 1976]

References:
[Paukert 1980] Paukert, J.L.; Rabinowitz, J.C. Formyl-methenyl-methylenetetrahydrofolate synthetase (combined): a multifunctional protein in eukaryotic folate metabolism (1980), Methods Enzymol., 66, 616-626.
[Cossins 1993] Cossins, E.A.; Kirk, C.D.; Imeson, H.C.; Zheng, L.l. Enzymes for synthesis of 10-formyltetrahydrofolate in plants. Characterization of a monofunctional 10-formyltetrahydrofolate synthetase and copurification of 5,10-methylenetetrahydrofolate dehydrogenase and 5,10-methenyltetrahydrofolate cyclohydrolase activities (1993), Adv. Exp. Med. Biol., 338, 707-710.
[Villar 1985] Villar, E.; Schuster, B.; Peterson, D.; Schirch, V. C1-Tetrahydrofolate synthase from rabbit liver. Structural and kinetic properties of the enzyme and its two domains (1985), J. Biol. Chem., 260, 2245-2252.
[Cohen 1978] Cohen, L.; MacKenzie, R.E. Methylenetetrahydrofolate dehydrogenase-methenyltetrahydrofolate cyclohydrolase-formyltetrahydrofolate synthetase from porcine liver. Interaction between the dehydrogenase and cyclohydrolase activities of the multifunctional enzyme (1978), Biochim. Biophys. Acta, 522, 311-317.
[Tan 1977] Tan, L.U.L.; Drury, E.J.; MacKenzie, R.E. Methylenetetrahydrofolate dehydrogenase-methenyltetrahydrofolate cyclohydrolase-formyltetrahydrofolate synthetase. A multifunctional protein from porcine liver (1977), J. Biol. Chem., 252, 1117-1122.
[Kirk 1995] Kirk, C.D.; Chen, L.; Imeson, H.C.; Cossins, E.A. A 5,10-methylenetetrahydrofolate dehydrogenase: 5,10-methenyltetrahydrofolate cyclohydrolase protein from Pisum sativum (1995), Phytochemistry, 39, 1309-1317.
[Pawelek 1996] Pawelek, P.D.; MacKenzie, R.E. Methylenetetrahydrofolate dehydrogenase-cyclohydrolase from Photobacterium phosphoreum shares properties with a mammalian mitochondrial homologue (1996), Biochim. Biophys. Acta, 1296, 47-54.
[Albrecht 1968] Albrecht, A.M.; Pearce, F.K.; Hutchinson, D.J. Methylenetetrahydrofolate dehydrogenase of the amethopterin-resistant strain Streptococcus faecium var. durans A and its repressibility by serine (1968), J. Bacteriol., 95, 1779-1789.
[Dev 1978] Dev, I.K.; Harvey, R.J. A complex of N5,N10-methylenetetrahydrofolate dehydrogenase and N5,N10-methenyltetrahydrofolate cyclohydrolase in Escherichia coli. Purification, subunit structure, and allosteric inhibition by N10-formyltetrahydrofolate (1978), J. Biol. Chem., 253, 4245-4253.
[Ljungdahl 1980] Ljungdahl, L.G.; O'Brien, W.E.; Moore, M.R.; Liu, M.T. Methylenetetrahydrofolate dehydrogenase from Clostridium formicoaceticum and methylenetetrahydrofolate dehydrogenase, methenyltetrahydrofolate cyclohydrolase (combined) from Clostridium thermoaceticum (1980), Methods Enzymol., 66, 599-609.
[Uyeda 1967] Uyeda, K.; Rabinowitz, J.C. Enzymes of clostridial purine fermentation. Methylenetetrahydrofolate dehydrogenase (1967), J. Biol. Chem., 242, 4378-4385.
[O'Brien 1973] O'Brien, W.E.; Brewer, J.M.; Ljungdahl, L.G. Purification and characterization of thermostable 5,10-methylenetetrahydrofolate dehydrogenase from Clostridium thermoaceticum (1973), J. Biol. Chem., 248, 403-408.
[Dalal 1967] Dalal, F.R.; Gots, J.S. Purification of 5,10-methylenetetrahydrofolate dehydrogenase from Salmonella typhimurium and its inhibition by purine nucleotides (1967), J. Biol. Chem., 242, 3636-3640.
[Ramasastri 1962] Ramasastri, B.V.; Blakley, R.L. 5,10-Methylenetetrahydrofolic dehydrogenase from bakers'yeast (1962), J. Biol. Chem., 237, 1982-1988.
[Paukert 1977] Paukert, J.L.; Williams, G.R.; Rabinowitz, J.C. Formyl-methenyl-methylenetetrahydrofolate synthetase (combined); correlation of enzymic activities with limited proteolytic degradation of the protein from yeast (1977), Biochem. Biophys. Res. Commun., 77, 147-154.
[Hum 1988] Hum, D.W.; Bell, A.W.; Rozen, R.; MacKenzie, R.E. Primary structure of a human trifunctional enzyme. Isolation of a cDNA encoding methylenetetrahydrofolate dehydrogenase-methenyltetrahydrofolate cyclohydrolase-formyltetrahydrofolate synthetase (1988), J. Biol. Chem., 263, 15946-15950.
[Yeh 1965] Yeh, Y.C.; Greenberg, D.M. Purification and properties of N5, N10-Methylenetetra-hydrofolate dehydrogenase of calf thymus (1965), Biochim. Biophys. Acta, 105, 279-291.
[MacKenzie 1980] MacKenzie, R.E.; Tan, L.U.L. Methylenetetrahydrofolate dehydrogenase-methenyltetrahydrofolate cyclohydrolase-formyltetrahydrofolate synthetase: a multifunctional protein from porcine liver (1980), Methods Enzymol., 66, 609-615.
[MacKenzie 1973] MacKenzie, R.E. Co-purification of three folate enzymes from porcine liver (1973), Biochem. Biophys. Res. Commun., 53, 1088-1095.
[Ross 1984] Ross, J.; Green, J.; Baugh, C.M.; MacKenzie, R.E.; Matthews, R.G. Studies on the polyglutamate specificity of methylenetetrahydrofolate dehydrogenase from pig liver (1984), Biochemistry, 23, 1796-1801.
[Gardam 1988] Gardam, M.A.; Mejia, N.R.; MacKenzie, R.E. The NADP-dependent trifunctional methylenetetrahydrofolate dehydrogenase purified from mouse liver is immunologically distinct from the mouse NAD-dependent [corrected] bifunctional enzyme [published erratum appears in Biochem Cell Biol 1988 May;66(5):459] (1988), Biochem. Cell Biol., 66, 66-70.
[Paukert 1976] Paukert, J.L.; D'Ari Straus, L.; Rabinowitz, J.C. Formyl-methyl-methylenetetrahydrofolate synthetase-(combined). An ovine protein with multiple catalytic activities (1976), J. Biol. Chem., 251, 5104-5111.
[Cossins 1970] Cossins, E.A.; Wong, K.F.; Roos, A.J. Plant N5,N10-methylenetetrahydrofolate dehydrogenase: partial purification and some general properties of the enzyme from germinating pea seedlings (1970), Phytochemistry, 9, 1463-1471.
[Yoshida 1972] Yoshida, T.; Kikuchi, G. Comparative study on major pathways of glycine and serine catabolism in vertebrate livers (1972), J. Biochem., 72, 1503-1516.
[Goenrich 2002] Goenrich, M.; Bursy, J.; Hubner, E.; Linder, D.; Schwartz, A.C.; Vorholt, J.A. Purification and characterization of the methylene tetrahydromethanopterin dehydrogenase MtdB and the methylene tetrahydrofolate dehydrogenase FolD from Hyphomicrobium zavarzinii ZV580 (2002), Arch. Microbiol., 177, 299-303.
[Casaite 2004] Casaite, V.; Meskiene, R.; Meskys, R. Elucidation of enzymatic function encoded by folD and fic genes from dimethylglycine operon (2004), Biologia (Bratisl. ), 2, 1-4.
[Kim 2008] Kim, J.H.; Sung, M.W.; Lee, E.H.; Nam, K.H.; Hwang, K.Y. Crystallization and preliminary X-ray diffraction analysis of 5,10-methylenetetrahydrofolate dehydrogenase/cyclohydrolase from Thermoplasma acidophilum DSM 1728 (2008), J. Microbiol. Biotechnol., 18, 283-286.
[Christensen 2009] Christensen, K.E.; Rohlicek, C.V.; Andelfinger, G.U.; Michaud, J.; Bigras, J.L.; Richter, A.; Mackenzie, R.E.; Rozen, R. The MTHFD1 p.Arg653Gln variant alters enzyme function and increases risk for congenital heart defects (2009), Hum. Mutat., 30, 212-220.
[Murta 2009] Murta, S.M.; Vickers, T.J.; Scott, D.A.; Beverley, S.M. Methylene tetrahydrofolate dehydrogenase/cyclohydrolase and the synthesis of 10-CHO-THF are essential in Leishmania major (2009), Mol. Microbiol., 71, 1386-1401.
[Christensen 2008] Christensen, K.E.; Mackenzie, R.E. Mitochondrial methylenetetrahydrofolate dehydrogenase, methenyltetrahydrofolate cyclohydrolase, and formyltetrahydrofolate synthetases (2008), Vitam. Horm., 79, 393-410.
[Lee 2011] Lee, W.H.; Sung, M.W.; Kim, J.H.; Kim, Y.K.; Han, A.; Hwang, K.Y. Crystal structure of bifunctional 5,10-methylenetetrahydrofolate dehydrogenase/cyclohydrolase from Thermoplasma acidophilum (2011), Biochem. Biophys. Res. Commun., 406, 459-463.
[Eadsforth 2012] Eadsforth, T.C.; Cameron, S.; Hunter, W.N. The crystal structure of Leishmania major N5,N10-methylenetetrahydrofolate dehydrogenase/cyclohydrolase and assessment of a potential drug target (2012), Mol. Biochem. Parasitol., 181, 178-185.
[Bolusani 2011] Bolusani, S.; Young, B.A.; Cole, N.A.; Tibbetts, A.S.; Momb, J.; Bryant, J.D.; Solmonson, A.; Appling, D.R. Mammalian MTHFD2L encodes a mitochondrial methylenetetrahydrofolate dehydrogenase isozyme expressed in adult tissues (2011), J. Biol. Chem., 286, 5166-5174.
[Shin 2014] Shin, M.; Bryant, J.D.; Momb, J.; Appling, D.R. Mitochondrial MTHFD2L is a dual redox cofactor-specific methylenetetrahydrofolate dehydrogenase/methenyltetrahydrofolate cyclohydrolase expressed in both adult and embryonic tissues (2014), J. Biol. Chem., 289, 15507-15517 .
[Aluri 2016] Aluri, S.; Sah, S.; Miryala, S.; Varshney, U. Physiological role of FolD (methylenetetrahydrofolate dehydrogenase), FchA (methenyltetrahydrofolate cyclohydrolase) and Fhs (formyltetrahydrofolate synthetase) from Clostridium perfringens in a heterologous model of Escherichia coli (2016), Microbiology, 162, 145-155 .
[Sah 2015] Sah, S.; Varshney, U. Impact of mutating the key residues of a bifunctional 5,10-methylenetetrahydrofolate dehydrogenase-cyclohydrolase from Escherichia coli on its activities (2015), Biochemistry, 54, 3504-3513 .
[Bueno 2019] Bueno, R.; Dawson, A.; Hunter, W.N. An assessment of three human methylenetetrahydrofolate dehydrogenase/cyclohydrolase-ligand complexes following further refinement (2019), Acta Crystallogr. Sect. F, 75, 148-152 .
[Shin 2017] Shin, M.; Momb, J.; Appling, D.R. Human mitochondrial MTHFD2 is a dual redox cofactor-specific methylenetetrahydrofolate dehydrogenase/methenyltetrahydrofolate cyclohydrolase (2017), Cancer Metab., 5, 11 .
[Sah 2018] Sah, S.; Shah, R.; Govindan, A.; Varada, R.; Rex, K.; Varshney, U. Utilisation of 10-formyldihydrofolate as substrate by dihydrofolate reductase (DHFR) and 5-aminoimidazole-4-carboxamide ribonucleotide (AICAR) tranformylase/IMP cyclohydrolase (PurH) in Escherichia coli (2018), Microbiology, 164, 982-991 .
[Hitzel 2018] Hitzel, J.; Lee, E.; Zhang, Y.; Bibli, S.I.; Li, X.; Zukunft, S.; Pflueger, B.; Hu, J.; Schuermann, C.; Vasconez, A.E.; Oo, J.A.; Kratzer, A.; Kumar, S.; Rezende, F.; Josipovic, I.; Thomas, D.; Giral, H.; Schreiber, Y.; Geisslinger, G.; Fork, C.; Yang, X.; Sigala, F.; Romanoski, C.E.; Kroll, J.; Jo, H.; Lan, L.a.n.d. Oxidized phospholipids regulate amino acid metabolism through MTHFD2 to facilitate nucleotide release in endothelial cells (2018), Nat. Commun., 9, 2292 .
[Cui 2020] Cui, L.; Chen, H.; Zhao, X. The prognostic significance of immune-related metabolic enzyme MTHFD2 in head and neck squamous cell carcinoma (2020), Diagnostics (Basel), 10, 689 .
[Haque 2019] Haque, M.R.; Higashiura, A.; Nakagawa, A.; Hirowatari, A.; Furuya, S.; Yamamoto, K. Molecular structure of a 5,10-methylenetetrahydrofolate dehydrogenase from the silkworm Bombyx mori (2019), FEBS open bio, 9, 618-628 .